Caption: Schematic representation of sensillar environment, pheromone transport and odorant detection pathways. Key components include olfactory receptors (ORs), coreceptors (Orco), sensory neuron membrane proteins (SNMP), odorant sensory neurons (OSNs), pheromone-degrading enzymes (PDEs) and pheromone-binding proteins (PBPs). After transport through the sensillar lymph, the pheromone–PBP complex binds to the OrX/Y–Orco receptor complex, activating ionotropic (A) or metabotropic (B) signaling pathways. The ionotropic (A) pathway directly allows calcium influx; the metabotropic pathway (A) involves G-protein signaling, activating phospholipase C (PLC), which hydrolyzes PIP2 into DAG and IP3, leading to further calcium release. However, the role of the metabotropic pathway in insect olfactory transduction remains debated, with current evidence suggesting it plays a relatively minor role. The schematic reflects both proposed mechanisms. Created in BioRender in collaboration with Smita Mohanty. Ray, I. (2025) https://BioRender.com/8g34e6m
Paper: Pheromone-Binding Proteins in Pest Control: From Molecular
Insights to Real-World Applications. Ishani Ray, et al. J Agric Food Chem. 2025 Aug 21;73(35). PMC12412164, F2
Pathway figure: Schematic representation of sensillar environment, pheromone transport and odorant detection pathways
